MNXR144829: Model-specific reaction, pools acyl-CoAs

Reaction: 8.29 decanoyl-CoA (MNXM1092836) + 8.277 dodecanoyl-CoA (MNXM1092909) + 19.114 tetradecanoyl-CoA (MNXM1104283) + 37.531 octadecanoyl-CoA (MNXM1104352) + 154.23 hexadecanoyl-CoA (MNXM1106160) + 604.95 hexadecanoyl-9-ene-CoA (MNXM6289) + 161.9 octadecanoyl-9-ene-CoA (MNXM6364) + 5.707 tetradecanoyl-9-ene-CoA (MNXM6450) = 1000 Acyl-CoA (MNXM729261)
Not balanced or not checked.

The same reaction in each source database:
- ModelSEED rxn13049 (Model-specific reaction, pools acyl-CoAs; Pool_Acyl2): 0.15423 Palmitoyl-CoA + 0.008277 Lauroyl-CoA + 0.019114 Myristoyl-CoA + 0.00829 Decanoyl-CoA + 0.60495 hexadecanoyl-9-ene-CoA + 0.1619 octadecanoyl-9-ene-CoA + 0.037531 octadecanoyl-CoA + 0.005707 tetradecanoyl-9-ene-CoA = Acyl-CoA
